Slc10a4, solute carrier family 10 (sodium/bile acid cotransporter family), member 4 (Mus musculus)
============================================================

Lipid-related gene in the LIPID MAPS Proteome Database (LMP006606). Gene ID 231290. UniProt Q3UEZ8.

Synonyms: E130304D01
Map Location: 5 C3.2 5
GO function: bile acid:sodium symporter activity (IEA)
GO process: adult behavior (IMP); response to drug (IMP)
GO component: membrane (IEA)
Domains: Bile acid:sodium symporter/arsenical resistance protein Acr3